# SerotoninDopamin signalling
Organism: Mus musculus
Source: CellChatDB v2

Ligand -> receptor pairs (+ joins subunits):
5-HT-DOPA (made or released through Ddc) -> Htr1a (non-protein signaling)
5-HT-DOPA (made or released through Ddc) -> Htr1b (non-protein signaling)
5-HT-DOPA (made or released through Ddc) -> Htr1d (non-protein signaling)
5-HT-DOPA (made or released through Ddc) -> Htr1f (non-protein signaling)
5-HT-DOPA (made or released through Ddc) -> Htr2a (non-protein signaling)
5-HT-DOPA (made or released through Ddc) -> Htr2b (non-protein signaling)
5-HT-DOPA (made or released through Ddc) -> Htr2c (non-protein signaling)
5-HT-DOPA (made or released through Ddc) -> Htr3a (non-protein signaling)
5-HT-DOPA (made or released through Ddc) -> Htr3b (non-protein signaling)
5-HT-DOPA (made or released through Ddc) -> Htr4 (non-protein signaling)
5-HT-DOPA (made or released through Ddc) -> Htr5a (non-protein signaling)
5-HT-DOPA (made or released through Ddc) -> Htr6 (non-protein signaling)
5-HT-DOPA (made or released through Ddc) -> Htr7 (non-protein signaling)
5-HT-DOPA (made or released through Ddc) -> Drd1 (non-protein signaling)
5-HT-DOPA (made or released through Ddc) -> Drd2 (non-protein signaling)
5-HT-DOPA (made or released through Ddc) -> Drd3 (non-protein signaling)
5-HT-DOPA (made or released through Ddc) -> Drd4 (non-protein signaling)
5-HT-DOPA (made or released through Ddc) -> Drd5 (non-protein signaling)

Ligand-side genes: Ddc (Aromatic-L-amino-acid decarboxylase)
Receptor genes: Drd1 (Dopamine receptor D1); Drd2 (Dopamine receptor D2); Drd3 (Dopamine receptor D3); Drd4 (Dopamine receptor D4); Drd5 (Dopamine receptor D5); Htr1a (5-hydroxytryptamine receptor 1A); Htr1b (5-hydroxytryptamine receptor 1B); Htr1d (5-hydroxytryptamine receptor 1D); Htr1f (5-hydroxytryptamine receptor 1F); Htr2a (5-hydroxytryptamine receptor 2A); Htr2b (5-hydroxytryptamine receptor 2B); Htr2c (5-hydroxytryptamine receptor 2C); Htr3a (5-hydroxytryptamine receptor 3A); Htr3b (5-hydroxytryptamine receptor 3B); Htr4 (5-hydroxytryptamine receptor 4); Htr5a (5-hydroxytryptamine receptor 5A); Htr6 (5-hydroxytryptamine receptor 6); Htr7 (5-hydroxytryptamine receptor 7)